Mometasone Furoate
Mus musculus, Comparative Toxicogenomics Database, MeSH D000068656

Mometasone Furoate results in increased expression of protein:
- Spp1, Tgm2 (PMID 21885873)

Mometasone Furoate results in increased activity of protein:
- Tat (PMID 19422381)

Effects on cell and tissue processes:
- Mometasone Furoate results in increased apoptotic process, in Thymocytes, Cell Line (PMID 19422381)
